# THA_1503 regulon

Organism: Thermosipho africanus TCF52B
Source: RegPrecise 3
Regulator type: Transcription factor
Size: 4 genes in 1 operons
Method: comparative genomics reconstruction; positions are relative to the first gene's start codon

Regulated operons:
- THA_1504-THA_1503-THA_1502-THA_1501. Site: TGTGTTATACTTTTATAGAACACT at -56 (score 6.7). Genes: THA_1504: hypothetical protein; THA_1503: Transcriptional regulator, GntR family; THA_1502: ABC transporter, permease protein; THA_1501: ABC transporter, ATP-binding protein.

Biological process: Multidrug resistance; Multidrug efflux
Regulator family: GntR/Others
Regulator locus tag: THA_1503
Regulog: THA_1503 - Thermotogales
